A tailoring enzyme of natural product biosynthesis.

Cofactors: Heme
P450 with hydroxylation activity

Reaction 1: hydroxylation. Hydroxylation of diterpene scaffold
  C=C1CCC2=C(C)CC[C@H]3[C@@H]([C@@H]12)[C@H]([C@](O)(CO)C(=O)O)CC[C@@H]3C => C=C1CCC2=C(C)CC[C@@H]3[C@@H](C)[C@H](O)C[C@@H]([C@](O)(CO)C(=O)O)[C@@H]3[C@@H]12 (Hydroxilation of C12 of aridacin A to yield aridacin C)
  reaction SMARTS: [#6:1]=[#6:2]1/[#6@:12]2-[#6:5](=[#6:6](-[#6:8]-[#6:9]\[#6@@:10]3-[#6@@:23](/[#6:24])-[#6:22]-[#6:21]/[#6@@:13](-[#6@@:14](-[#6:18](-[#8:20])=[#8:19])(-[#6:16]-[#8:17])\[#8:15])-[#6@@:11]\3-2)-[#6:7])-[#6:4]-[#6:3]-1>>[#6:1]=[#6:2]1/[#6@:12]2-[#6:5](=[#6:6](-[#6:8]-[#6:9]\[#6@:10]3-[#6@@:11]-2\[#6@:13](-[#6@@:14](-[#6:18](-[#8:20])=[#8:19])(-[#6:16]-[#8:17])\[#8:15])/[#6:21]-[#6@@:22](\[#8])-[#6@@:23]-3/[#6:24])-[#6:7])-[#6:4]-[#6:3]-1
  evidence: Heterologous expression, Knock-out studies; doi:10.1002/anie.202312490

References: doi:10.1002/anie.202312490

The enzyme is AriG, Cytochrome P450 (MITE MITE0000342; uniprot A0A1I5P286, genpept SFP28132.1).